alpha-Amino-3-hydroxy-5-methyl-4-isoxazolepropionic Acid
Homo sapiens, Comparative Toxicogenomics Database, MeSH D018350

Effects on cell and tissue processes:
- alpha-Amino-3-hydroxy-5-methyl-4-isoxazolepropionic Acid affects cellular calcium ion homeostasis, in Neurons (PMID 33713149)
- alpha-Amino-3-hydroxy-5-methyl-4-isoxazolepropionic Acid inhibits the reaction [Kynurenine inhibits the reaction [[Rotenone affects regulation of mitochondrial membrane potential] which results in increased membrane depolarization]], in Dopaminergic Neurons, Cell Line, Tumor, Mitochondria (PMID 37979659)
- alpha-Amino-3-hydroxy-5-methyl-4-isoxazolepropionic Acid promotes the reaction [[BDNF protein co-treated with GDNF protein co-treated with Cyclic AMP co-treated with TGFB3 protein co-treated with Ascorbic Acid] results in increased neuronal action potential], in Neural Stem Cells (PMID 33713149)
